Relations of Homo sapiens SLC39A6 in HumanCyc, through Pathway Commons
Pathway Commons derived these pairs by rule from the database's reactions. Any PMIDs belong to those reactions, and may not test the pair.

SLC39A6 controls transport of the chemical zinc(2+) [PMID 10364181, 10610721, 10681536, 11301334, 12032886, 12068297 and 11 more].